OptFlux repository model AraGEM: CO2 transport
Organism: Arabidopsis thaliana
1 reaction.

1. difusion (Ex1)
   CO2_ext [external] => CO2_c [cytosol]